Organism: Aeromonas salmonicida (strain A449)

Sub-pathway: D-ribose 5-phosphate from D-ribulose 5-phosphate (non-oxidative stage)
Step 1 of 1: Ribose-5-phosphate isomerase A, gene rpiA (ASA_1642), UniProt A4SLF3, EC 5.3.1.6
  aldehydo-D-ribose 5-phosphate = D-ribulose 5-phosphate [RHEA:14657]
  Function: Catalyzes the reversible conversion of ribose-5-phosphate to ribulose 5-phosphate.
  Evidence for the pathway: by sequence model

Sub-pathway: D-glyceraldehyde 3-phosphate and beta-D-fructose 6-phosphate from D-ribose 5-phosphate and D-xylulose 5-phosphate (non-oxidative stage)
Step 2 of 3: Transaldolase, gene tal (ASA_1186), UniProt A4SK74, EC 2.2.1.2
  D-sedoheptulose 7-phosphate + D-glyceraldehyde 3-phosphate = D-erythrose 4-phosphate + beta-D-fructose 6-phosphate [RHEA:17053]
  Location: Cytoplasm
  Function: Transaldolase involved in the non-oxidative phase in the pentose phosphate pathway. Catalyzes the reversible conversion of sedoheptulose-7-phosphate and D-glyceraldehyde 3-phosphate into erythrose-4-phosphate and beta-D-fructose 6-phosphate. Transaldolase is important for the balance of metabolites in the pentose-phosphate pathway.
  Evidence for the pathway: by sequence model

Pathway: pentose phosphate pathway (carbohydrate degradation) in Aeromonas salmonicida (strain A449).
